Reaction: H2O + Mecillinam <-> Substituted beta-amino acid (SABIO-RK)

Bacteroides fragilis: beta-lactamase (EC 3.5.2.6), ccrA (P25910). Source: Biochemical characterization of the metallo-beta-lactamase CcrA from Bacteroides fragilis TAL3636 (PMID 1510410).
  - Mecillinam + H2O => Substituted beta-amino acid; rate law Michaelis-Menten; recombinant; pH 7.2, 25 °C; Km(Mecillinam) 0.00018 M, kcat 14 s^-1
Moraxella catarrhalis: beta-lactamase (EC 3.5.2.6), bla (Q49095). Source: Characterization of cell-bound papain-soluble beta-lactamases in BRO-1 and BRO-2 producing strains of Moraxella (Branhamella) catarrhalis and Moraxella nonliquefaciens (PMID 1396750).
  - H2O + Mecillinam => Substituted beta-amino acid; rate law Michaelis-Menten; pH 7, 30 °C; Km(Mecillinam) 6.3e-05 M, kcat 29 s^-1, concentration(Mecillinam) 3.15e-05 to 0.000315 M, kcat/Km(Mecillinam) 4.6e+05 M^-1 s^-1
Moraxella catarrhalis: beta-lactamase (EC 3.5.2.6), bla (Q59514). Source: Characterization of cell-bound papain-soluble beta-lactamases in BRO-1 and BRO-2 producing strains of Moraxella (Branhamella) catarrhalis and Moraxella nonliquefaciens (PMID 1396750).
  - Mecillinam + H2O => Substituted beta-amino acid; rate law Michaelis-Menten; pH 7, 30 °C; Km(Mecillinam) 4e-05 M, kcat/Km(Mecillinam) 7.8e+05 M^-1 s^-1, kcat 31 s^-1, concentration(Mecillinam) 2e-05 to 0.0002 M